MIR888 (Homo sapiens): relations recorded in Comparative Toxicogenomics Database

MIR888 is affected by Resveratrol [PMID 25605016]; benzo[a]pyrene [PMID 27901495]; bisphenol A [PMID 31601247]; decabromodiphenyl ether [PMID 34166751].